Subunit: EXOSC3
Organism: Homo sapiens

Complexes listed under this subunit:
1. cytoplasmic exosome (RNase complex): GTPBP1, DIS3L, EXOSC3, CARHSP1 [Compleat; PMID 11110791]